C1ql1 (MGI:MGI:1344400)
Organism: Mus musculus
Type: Gene Ontology causal activity model

Annotated activities:
- C1ql1 acts causally upstream of or within motor learning [PMID 25611509]
- C1ql1 acts causally upstream of or within neuron remodeling (occurs in cerebellum molecular layer) [PMID 25611509]
- C1ql1 acts causally upstream of or within maintenance of synapse structure (occurs in cerebellum molecular layer) [PMID 25611509]
- C1ql1 has protein binding; input C1ql4 [PMID 23449976]
- C1ql1 has protein binding; input Adgrb3 [PMID 21262840]
- C1ql1 has signaling receptor binding; input Adgrb3 [PMID 25611509]
Other statements:
- C1ql1 (located in climbing fiber (part of cerebellum molecular layer)) [PMID 25611509]
- C1ql1 (located in cytoplasm) [PMID 9878755]
- C1ql1 (located in presynapse (part of cerebellum molecular layer)) [PMID 25611509]
- C1ql1 (located in synaptic cleft (part of cerebellum molecular layer)) [PMID 25611509]